# Hg
KEGG compound C01319
Also called: Mercury; Elemental mercury

Properties
  Formula: Hg
  Exact mass: 201.9706
  Mol weight: 200.59

Reactions
  Hg + NADP+ + H+ <=> Mercury(2+) + NADPH (R02807, EC 1.16.1.1)

Pathways
  Alzheimer disease (map05010)

Networks
  Alzheimer disease (nt06460)

Cross-references
  CAS: 7439-97-6
  PubChem: 4533
  ChEBI: 16170
  J-GLOBAL: J9.298C
